Pathway: L-methionine biosynthesis via salvage pathway
Organism: Salmonella typhimurium (strain LT2 / SGSC1412 / ATCC 700720)

Class: Amino-acid biosynthesis

Sub-pathway: S-methyl-5-thio-alpha-D-ribose 1-phosphate from S-methyl-5'-thioadenosine (hydrolase route)
Step 1 of 2: 5'-methylthioadenosine/S-adenosylhomocysteine nucleosidase, gene mtnN (STM0207), UniProt P60217, EC 3.2.2.9
  S-adenosyl-L-homocysteine + H2O = S-(5-deoxy-D-ribos-5-yl)-L-homocysteine + adenine [RHEA:17805]
  S-methyl-5'-thioadenosine + H2O = 5-(methylsulfanyl)-D-ribose + adenine [RHEA:13617]
  5'-deoxyadenosine + H2O => 5-deoxy-D-ribose + adenine [RHEA:29859]
  Evidence for the pathway: by sequence model
